Organisms with evidence: Salmonella enterica subsp. enterica serovar Typhimurium, Pseudomonas denitrificans (nom. rej.), Brucella melitensis, Halobacterium salinarum NRC-1
Source: MetaCyc

Steps:
1. cob(II)yrinate a,c-diamide + a [corrinoid adenosyltransferase] => cob(II)yrinate a,c-diamide-[corrinoid adenosyltranferase]
   enzyme: corrinoid adenosyltransferase CobO [Salmonella enterica], encoded by cobA (STM1718)
   enzyme: corrinoid adenosyltransferase CobO [Pseudomonas denitrificans], encoded by cobO (P29930)
2. a [reduced flavoprotein] + 2 cob(II)yrinate a,c-diamide-[corrinoid adenosyltranferase] => an [oxidized flavoprotein] + 2 cob(I)yrinate a,c-diamide-[corrinoid adenosyltranferase] + 2 H+ (EC 1.16.8.1; spontaneous)
   enzyme: cob(II)yrinate a,c-diamide reductase [Brucella melitensis], encoded by cobR (Q8YHT7); cofactors: FMN
   enzyme: cob(II)yrinate a,c-diamide reductase [Salmonella enterica], encoded by fldA (STM0694); cofactors: FMN
   enzyme: cob(II)yrinate a,c-diamide reductase, gene not recorded (protein cob(II)yrinate a,c-diamide reductase subunit); cofactors: FAD
3. 2 ATP + 2 cob(I)yrinate a,c-diamide-[corrinoid adenosyltranferase] + 2 H+ => 2 adenosyl-cob(III)yrinate a,c-diamide + 2 triphosphate + 2 [corrinoid adenosyltransferase] (EC 2.5.1.17)
   enzyme: corrinoid adenosyltransferase CobO [Salmonella enterica], encoded by cobA (STM1718)
   enzyme: corrinoid adenosyltransferase CobO [Pseudomonas denitrificans], encoded by cobO (P29930)
4. adenosyl-cob(III)yrinate a,c-diamide + 4 L-glutamine + 4 ATP + 4 H2O => 4 H+ + 4 L-glutamate + adenosylcobyrate + 4 ADP + 4 phosphate (EC 6.3.5.10)
   enzyme: adenosyl-cobyric acid synthase [Pseudomonas denitrificans], encoded by cobQ (P29932); cofactors: Mg2+
   enzyme: adenosyl-cobyrate synthase [Salmonella enterica], encoded by cbiP (STM2019)
5. ATP + adenosylcobyrate + (R)-1-amino-2-propanol O-2-phosphate => ADP + adenosyl-cobinamide phosphate + phosphate + H+ (EC 6.3.1.10)
   enzyme: adenosylcobinamide-phosphate synthase [Salmonella enterica], encoded by cbiB (STM2034); located in inner membrane (sensu Gram-negative Bacteria)
   enzyme: adenosylcobinamide-phosphate synthase [Halobacterium sp. NRC-1], encoded by cbiB (B0R5X4)
   enzyme: adenosylcobinamide-phosphate synthase [Pseudomonas denitrificans], encoded by cobD (P21634); activated by Mg2+ (allosteric)
6. H+ + adenosyl-cobinamide phosphate + GTP => adenosylcobinamide-GDP + diphosphate (EC 2.7.7.62)
   enzyme: GTP:adenosylcobinamide-phosphate guanylyltransferase [Salmonella enterica], encoded by cobU (STM2018)
   enzyme: adenosylcobinamide-phosphate guanylyltransferase [Halobacterium sp. NRC-1], encoded by cobY (B0R5X6)
   enzyme: cobinamide phosphate guanylyltransferase [Pseudomonas denitrificans], encoded by cobP (P29931)

Genes (11): cobA, cobO, cobR, fldA, cobQ, cbiP, cbiB, cobD, cobU, cobY, cobP

Pathway name: adenosylcobinamide-GDP biosynthesis from cobyrinate a,c-diamide

Identifier: PWY-7962
Synonyms: adenosylcobinamide-GDP biosynthesis from cobyrinate a; c-diamide
Pathway class: Cobamide de novo Biosynthesis
Linked pathways: cob(II)yrinate a,c-diamide -> cob(II)yrinate a,c-diamide biosynthesis I (early cobalt insertion) -> cob(II)yrinate a,c-diamide biosynthesis II (late cobalt incorporation)
Expected taxonomic range: Bacteria; Archaea
Key reactions: adenosylcobinamide-phosphate synthase
